Pathway: adenosylcobalamin biosynthesis
Organism: Mycolicibacterium gilvum (strain PYR-GCK) (Mycobacterium gilvum (strain PYR-GCK))

Class: Cofactor biosynthesis

Member: Cobyric acid synthase, gene cobQ (Mflv_0360), UniProt A4T0R6
  Function: Catalyzes amidations at positions B, D, E, and G on adenosylcobyrinic A,C-diamide. NH(2) groups are provided by glutamine, and one molecule of ATP is hydrogenolyzed for each amidation.
  Evidence for the pathway: by sequence model

Sub-pathway: adenosylcobalamin from cob(II)yrinate a,c-diamide
Step 7 of 7: Adenosylcobinamide-GDP ribazoletransferase, gene cobS (Mflv_2941), UniProt A4TBJ8, EC 2.7.8.26
  alpha-ribazole + adenosylcob(III)inamide-GDP = adenosylcob(III)alamin + GMP + H(+) [RHEA:16049]
  alpha-ribazole 5'-phosphate + adenosylcob(III)inamide-GDP = adenosylcob(III)alamin 5'-phosphate + GMP + H(+) [RHEA:23560]
  Cofactors: Mg(2+)
  Location: Cell membrane; Multi-pass membrane protein
  Function: Joins adenosylcobinamide-GDP and alpha-ribazole to generate adenosylcobalamin (Ado-cobalamin). Also synthesizes adenosylcobalamin 5'-phosphate from adenosylcobinamide-GDP and alpha-ribazole 5'-phosphate.
  Evidence for the pathway: by sequence model
